MNXR203556: reaction in the MetaNetX namespace

Reaction: holo-[peptidyl-carrier protein] + 2-sulfamoylacetate + ATP = diphosphate + 2-sulfamoylacetyl-[peptidyl-carrier protein] + AMP
Not balanced or not checked.
Compounds:
- holo-[peptidyl-carrier protein] (MNXM1090317; rheaG:11480)
- 2-sulfamoylacetate (MNXM1412126; chebi:232310), C2H4NO4S, charge -1, SMILES NS(=O)(=O)CC(=O)[O-]
- ATP (MNXM3; chebi:30616), C10H12N5O13P3, charge -4, SMILES NC1=NC=NC2=C1N=CN2[C@@H]1O[C@H](COP(=O)([O-])OP(=O)([O-])OP(=O)([O-])[O-])[C@@H](O)[C@H]1O
- diphosphate (MNXM11; chebi:33019), HO7P2, charge -3, SMILES [H]OP(=O)([O-])OP(=O)([O-])[O-]
- 2-sulfamoylacetyl-[peptidyl-carrier protein] (MNXM1563506; rheaG:19877)
- AMP (MNXM728294; chebi:456215), C10H12N5O7P, charge -2, SMILES NC1=NC=NC2=C1N=CN2[C@@H]1O[C@H](COP(=O)([O-])[O-])[C@@H](O)[C@H]1O

The same reaction in each source database:
- Rhea 82367: 2-sulfamoylacetate + holo-[peptidyl-carrier protein] + ATP = 2-sulfamoylacetyl-[peptidyl-carrier protein] + AMP + diphosphate
